gamma-L-Glutamyl-acceptor
KEGG compound C03649

Properties:
* Formula: C5H9N2O3R

Reactions:
* Agaritine + Acceptor <=> 4-Hydroxymethylphenylhydrazine + gamma-L-Glutamyl-acceptor (R03609, EC 2.3.2.9)

Comment:
* Generic compound in reaction hierarchy

Cross-references:
* PubChem: 6430
